Organism: Mus musculus
Source: UbiBrowser, known E3 ligase substrates

Substrates (3):
- Map1b (microtubule-associated protein 1B): PMID 22199232
- Map1s (microtubule-associated protein 1S): PMID 22199232
- Cblif (cobalamin binding intrinsic factor): PMID 23585478

E3 family: BTB_3
E3 ubiquitin ligase: Gan (giant axonal neuropathy)
